Fructose metabolism in Pongo abelii (Sumatran orangutan) (Pongo pygmaeus abelii)

Class: Carbohydrate metabolism

Member: Fructose-bisphosphate aldolase B, gene ALDOB, UniProt Q5RFA6, EC 4.1.2.13
  beta-D-fructose 1,6-bisphosphate <=> D-glyceraldehyde 3-phosphate + dihydroxyacetone phosphate [RHEA:14729]
  beta-D-fructose 1-phosphate <=> D-glyceraldehyde + dihydroxyacetone phosphate [RHEA:30851]
  Location: Cytoplasm, cytosol. Cytoplasm, cytoskeleton, microtubule organizing center, centrosome, centriolar satellite
  Function: Catalyzes the aldol cleavage of fructose 1,6-biphosphate to form two triosephosphates dihydroxyacetone phosphate and D-glyceraldehyde 3-phosphate in glycolysis as well as the reverse stereospecific aldol addition reaction in gluconeogenesis. In fructolysis, metabolizes fructose 1-phosphate derived from the phosphorylation of dietary fructose by fructokinase into dihydroxyacetone phosphate and D-glyceraldehyde (By similarity). Acts as an adapter independently of its enzymatic activity, exerts a tumor suppressor role by stabilizing the ternary complex with G6PD and TP53 to inhibit G6PD activity and keep oxidative pentose phosphate metabolism in check (By similarity).
  Evidence for the pathway: by similarity
Member: Ketohexokinase, gene KHK, UniProt Q5RD71, EC 2.7.1.3
  beta-D-fructose + ATP = beta-D-fructose 1-phosphate + ADP + H(+) [RHEA:18145]
  Regulation: Requires potassium. Inhibition by ADP (By similarity).
  Function: Catalyzes the phosphorylation of the ketose sugar fructose to fructose-1-phosphate.
